A drug

Properties
- Formula: C15H23NO2S
- Exact mass: 281.1450
- Mol weight: 281.42

Efficacy
- Antipsychotic, Antiparkinsonian

Targets
- DRD2

Pathways of the targets
- Neuroactive ligand-receptor interaction (hsa04080)
- Dopaminergic synapse (hsa04728)

The drug described above: Pridopidine (USAN/INN)
KEGG drug D09953

Classification
- Anatomical Therapeutic Chemical (ATC) classification > N NERVOUS SYSTEM > N07 OTHER NERVOUS SYSTEM DRUGS > N07X OTHER NERVOUS SYSTEM DRUGS > N07XX Other nervous system drugs > N07XX26 Pridopidine
- Target-based classification of drugs > G Protein-coupled receptors > Rhodopsin family > Dopamine > DRD2

Comment
- Treatment of schizophrenia, Parkinson's disease and Huntington's disease
- ATC code: N07XX26
- Chemical structure group: DG01325

Cross-references
- CAS: 346688-38-8
- PubChem: 135626678
- LigandBox: D09953
